Reaction: S-adenosyl-L-homocysteine + H(+) + puromycin = S-adenosyl-L-methionine + O-demethylpuromycin
Mass and charge balanced.
Compounds:
- S-adenosyl-L-homocysteine (MNXM1102167; chebi:57856), C14H20N6O5S, charge 0, SMILES NC1=NC=NC2=C1N=CN2[C@@H]1O[C@H](CSCC[C@H]([NH3+])C(=O)[O-])[C@@H](O)[C@H]1O
- H(+) (MNXM1; mnx:PROTON), H, charge 1, SMILES [H+]
- puromycin (MNXM733828; chebi:60255), C22H30N7O5, charge 1, SMILES COC1=CC=C(C[C@H]([NH3+])C(=O)N[C@H]2[C@@H](O)[C@H](N3C=NC4=C3N=CN=C4N(C)C)O[C@@H]2CO)C=C1
- S-adenosyl-L-methionine (MNXM1363767; chebi:59789), C15H23N6O5S, charge 1, SMILES C[S+](CC[C@H]([NH3+])C(=O)[O-])C[C@H]1O[C@@H](N2C=NC3=C2N=CN=C3N)[C@H](O)[C@@H]1O
- O-demethylpuromycin (MNXM1371779; chebi:58037), C21H28N7O5, charge 1, SMILES CN(C)C1=NC=NC2=C1N=CN2[C@@H]1O[C@H](CO)[C@@H](NC(=O)[C@@H]([NH3+])CC2=CC=C(O)C=C2)[C@H]1O

The same reaction in each source database:
- KEGG: S-Adenosyl-L-methionine + O-Demethylpuromycin <=> S-Adenosyl-L-homocysteine + Puromycin
- Rhea: O-demethylpuromycin + S-adenosyl-L-methionine = puromycin + S-adenosyl-L-homocysteine + H(+)
- ModelSEED: S-Adenosyl-L-methionine + O-Demethylpuromycin = S-Adenosyl-homocysteine + H+ + Puromycin

Names: S-adenosyl-L-methionine:O-demethylpuromycin O-methyltransferase; S-Adenosyl-L-methionine:O-demethylpuromycin O-methyltransferase; O-demethylpuromycin O-methyltransferase; O-demethylpuromycin methyltransferase; R03633
EC numbers: 2.1.1.38 (O-demethylpuromycin O-methyltransferase)
Source identifiers: KEGG R03633, Rhea 22280, ModelSEED rxn02595
MetaNetX MNXR197885
